Thrombin alfa Drug Metabolism (SMP0128928)

Organism: Homo sapiens
Category: Metabolite Pathway / Metabolic

Compounds and other labels in the diagram
Amino acids; Protein